Reaction: a short-chain 2-methyl fatty acyl-CoA (MNXM1134787) + diphosphate (MNXM11) + AMP (MNXM728294) = a short-chain 2-methyl-branched fatty acid (MNXM1134790) + ATP (MNXM3) + CoA (MNXM727276)
Not balanced or not checked.
Compounds:
- a short-chain 2-methyl fatty acyl-CoA (MNXM1134787; metacycM:Short-Chain-2-Me-Fatty-Acyl-CoA), C26H39N7O17P3S*, charge -4, SMILES [*]CCC(C)C(=O)SCCNC(=O)CCNC(=O)[C@H](O)C(C)(C)COP(=O)([O-])OP(=O)([O-])OC[C@H]1O[C@@H](N2C=NC3=C2N=CN=C3N)[C@H](O)[C@@H]1OP(=O)([O-])[O-]
- diphosphate (MNXM11; chebi:33019), HO7P2, charge -3, SMILES [H]OP(=O)([O-])OP(=O)([O-])[O-]
- AMP (MNXM728294; chebi:456215), C10H12N5O7P, charge -2, SMILES NC1=NC=NC2=C1N=CN2[C@@H]1O[C@H](COP(=O)([O-])[O-])[C@@H](O)[C@H]1O
- a short-chain 2-methyl-branched fatty acid (MNXM1134790; metacycM:Short-Chain-2-Methyl-Fatty-Acids), C5H8O2*, charge -1, SMILES [*]CCC(C)C(=O)[O-]
- ATP (MNXM3; chebi:30616), C10H12N5O13P3, charge -4, SMILES NC1=NC=NC2=C1N=CN2[C@@H]1O[C@H](COP(=O)([O-])OP(=O)([O-])OP(=O)([O-])[O-])[C@@H](O)[C@H]1O
- CoA (MNXM727276; chebi:57287), C21H32N7O16P3S, charge -4, SMILES CC(C)(COP(=O)([O-])OP(=O)([O-])OC[C@H]1O[C@@H](N2C=NC3=C2N=CN=C3N)[C@H](O)[C@@H]1OP(=O)([O-])[O-])[C@@H](O)C(=O)NCCC(=O)NCCS

The same reaction in each source database:
- MetaCyc: a short-chain 2-methyl-branched fatty acid + coenzyme A + ATP => a short-chain 2-methyl fatty acyl-CoA + diphosphate + AMP

Names: medium-chain acyl-CoA ligase
EC numbers: 6.2.1.2 (medium-chain acyl-CoA ligase)
Source identifiers: MetaCyc RXN-21773
MetaNetX MNXR193402
